iEK1008: Others
Organism: Mycobacterium tuberculosis H37Rv
6 reactions and 3 genes.

reaction | equation | compartment | EC | gene rule | PMID
ROSFE: RXN-12540 | Fe2+ + Hydrogen peroxide + H+ → Iron (Fe3+) + H2O + Hydroxide ion | cytosol | - | - | -
MAK: RXN-12960 | ATP + Maltose ⇌ ADP + H+ + Alpha-maltose 1-phosphate | cytosol | - | mak [Rv0127] | -
TBSYNLDPS: Halima-5(6),13-dien-15-yl-diphosphate lyase (cyclizing) | Geranylgeranyl diphosphate → Tuberculosinyl diphosphate | cytosol | - | Rv3377c | -
TBSNLS1: Tuberculosinyl diphosphate diphosphohydrolase (tuberculosinol forming) | H2O + Tuberculosinyl diphosphate → Diphosphate + Tuberculosinol | cytosol | - | Rv3378c | -
TBSNLS2: Tuberculosinyl diphosphate diphosphohydrolase (isotuberculosinol forming) | H2O + Tuberculosinyl diphosphate → (13S)-edaxadiene + Diphosphate | cytosol | - | Rv3378c | -
TBSNLS3: RXN-14039 | H2O + Tuberculosinyl diphosphate → (13R)-edaxadiene + Diphosphate | cytosol | - | Rv3378c | -